Relations of Homo sapiens SEZ6L2 in Comparative Toxicogenomics Database, through Pathway Commons
This database curates links between chemicals and genes. Its gene-to-gene pairs are inferred by rule, often only because both genes are linked to the same chemical, so the cited papers may not show a direct effect.

SEZ6L2 has its expression controlled by NOG [PMID 27188386]; TGFB1 [PMID 30165855].
SEZ6L2 is affected by 17beta-estradiol [PMID 30165855]; 2,3,7,8-tetrachlorodibenzodioxine [PMID 20106945, 21632981]; 2-methylcholine [PMID 21179406]; Arsenic [PMID 32525701]; Resveratrol [PMID 23557933]; all-trans-retinoic acid [PMID 23724009]; bazedoxifene [PMID 19914376]; benzo[a]pyrene [PMID 27901495]; bisphenol A [PMID 36232920]; caffeine [PMID 35688186]; calcitriol [PMID 16002434, 26485663]; cisplatin [PMID 27392435]; cyclosporin A [PMID 22147139]; dorsomorphin [PMID 27188386]; doxorubicin [PMID 29803840]; entinostat [PMID 27188386]; formaldehyde [PMID 18045764]; ivermectin [PMID 32959892]; lead(0) [PMID 28903495]; phenylmercury acetate [PMID 26272509, 27188386]; ribonucleotide; silicon dioxide [PMID 25895662]; sunitinib [PMID 31533062]; temozolomide [PMID 31758290]; thimerosal [PMID 27188386].
SEZ6L2 is affected by triclosan [PMID 30510588]; valproic acid [PMID 21427059, 23179753, 25979313, 27188386].